MNXR163162: UDP D GlcNAc 4 6 dehydratase

Reaction: UDP 2 acetamido 2 6 dideoxy D xylo 4 hexulose (MNXM1094416) + H2O (WATER) = UDP-N-acetyl-alpha-D-glucosamine (MNXM1104529)
Not balanced or not checked.
Compounds:
- UDP 2 acetamido 2 6 dideoxy D xylo 4 hexulose (MNXM1094416; biggM:ukquivo)
- H2O (WATER; mnx:WATER), H2O, charge 0, SMILES [H]O[H]
- UDP-N-acetyl-alpha-D-glucosamine (MNXM1104529; chebi:57705), C17H25N3O17P2, charge -2, SMILES CC(=O)N[C@H]1[C@@H](OP(=O)([O-])OP(=O)([O-])OC[C@H]2O[C@@H](N3C=CC(=O)NC3=O)[C@H](O)[C@@H]2O)O[C@H](CO)[C@@H](O)[C@@H]1O

The same reaction in each source database:
- BiGG UACGAMDH2 (UDP D GlcNAc 4 6 dehydratase): H2O H2O + UDP 2 acetamido 2 6 dideoxy D xylo 4 hexulose = UDP-N-acetyl-D-glucosamine
